microRNA: hsa-miR-761
Species: Homo sapiens
Database: miRTarBase
Content: experimentally tested microRNA to target interactions; genes are those of the organism named

Repressed targets with strong evidence (4):
- CDKN2B (cyclin dependent kinase inhibitor 2B): Luciferase reporter assay, Western blotting, RNA-seq, qRT-PCR; PMID 32336677
- MFN2 (mitofusin 2): Luciferase reporter assay, qRT-PCR, Western blot; PMID 26845057
- SOCS2 (suppressor of cytokine signaling 2): Luciferase reporter assay, Western blotting, qRT-PCR (site UGCAAUUUGAUAUGCCUGCUG); PMID 36119773
- TINCR (TINCR ubiquitin domain containing): Luciferase reporter assay, Western blotting (site tcgccagtCCTGCTGattac); PMID 33654432

Weak evidence from HITS-CLIP, PMID 19536157 (11):
- DKK3 (dickkopf Wnt signaling pathway inhibitor 3)
- HOMER2 (homer scaffold protein 2)
- INSIG1 (insulin induced gene 1)
- LDLRAD4 (low density lipoprotein receptor class A domain containing 4)
- MED23 (mediator complex subunit 23)
- NCAN (neurocan)
- PIGQ (phosphatidylinositol glycan anchor biosynthesis class Q)
- SLC39A11 (solute carrier family 39 member 11)
- TFAP2C (transcription factor AP-2 gamma)
- TMED9 (transmembrane p24 trafficking protein 9)
- ZBTB8B (zinc finger and BTB domain containing 8B)

Weak evidence from HITS-CLIP, PMID 21572407 (1):
- XPNPEP3 (X-prolyl aminopeptidase 3)

Weak evidence from HITS-CLIP, PMID 23313552 (8):
MRPL12, FLOT2, ZNF552, ASH1L, NAP1L4, WDR77, TMEM248, GDPD5

Weak evidence from HITS-CLIP, PMID 23824327 (8):
- ABCC12 (ATP binding cassette subfamily C member 12)
- ADRA2B (adrenoceptor alpha 2B)
- FOXI2 (forkhead box I2)
- JAG2 (jagged canonical Notch ligand 2)
- KLHL27 (kelch like family member 27)
- RASSF4 (Ras association domain family member 4)
- SUGT1 (SGT1 assembly cochaperone of MIS12 kinetochore complex)
- ZBTB10 (zinc finger and BTB domain containing 10)

Weak evidence from HITS-CLIP, PMID 28735896 (1):
- ARHGAP19-SLIT1 (ARHGAP19-SLIT1 readthrough (NMD candidate))

Weak evidence from Immunoblot, PMID 23867156 (1):
- MCL1 (MCL1 apoptosis regulator, BCL2 family member)

Weak evidence from PAR-CLIP, PMID 20371350 (8):
TRIM29, SMDT1, SCAMP4, POLQ, VAV2, ERGIC2, RPL7L1, AHNAK2

Weak evidence from PAR-CLIP, PMID 21572407 (8):
CRKL ENTPD1 HIGD1A LIN7C NPTN PHLPP2 RLIM WDR81

Weak evidence from PAR-CLIP, PMID 22012620 (3):
- BANP (BTG3 associated nuclear protein)
- CNNM2 (cyclin and CBS domain divalent metal cation transport mediator 2)
- MPDU1 (mannose-P-dolichol utilization defect 1)

Weak evidence from PAR-CLIP, PMID 22100165 (5):
- CPEB4 (cytoplasmic polyadenylation element binding protein 4)
- CPSF2 (cleavage and polyadenylation specific factor 2)
- CYRIB (CYFIP related Rac1 interactor B)
- PCBD2 (pterin-4 alpha-carbinolamine dehydratase 2)
- TNFSF15 (TNF superfamily member 15)

Weak evidence from PAR-CLIP, PMID 22291592 (1):
- CD180 (CD180 molecule)

Weak evidence from PAR-CLIP, PMID 23446348 (10):
CDK6, PAFAH1B2, BTBD19, ZNF417, NUFIP2, CNIH1, PIM1, BCL2L13, LUZP1, KLHL15

Weak evidence from PAR-CLIP, PMID 23592263 (53):
ABCC6, AGO2, AMER1, AOPEP, ARL8B, ARMH3, BACC1, BCAM, BCL2L2-PABPN1, C9orf78, CALU, CASKIN1, CDC42SE1, CS, ERC1, FGFR4, FSCN1, GABARAP, GNAL, HDGF, HEYL, KCTD15, KLF16, KMT5A, LAMA4,
LDB1, LRTM2, MTHFD2, NFIC, PABPN1, PARS2, PCGF3, PEDS1, PEDS1-UBE2V1, PNPLA6, PPM1L, RUBCN, SFMBT2, SH3BP4, SHOC2, SIK1, SOCS5, STX6, TAF1D, TBPL1, TFAP2A, TNFSF9, TPM3, TRAF1, TSEN54,
UBE2V1, ZBTB33, ZNF641

Weak evidence from PAR-CLIP, PMID 23708386 (1):
- ZNRF1 (zinc and ring finger 1)

Weak evidence from PAR-CLIP, PMID 24398324 (1):
- NCOA3 (nuclear receptor coactivator 3)

Weak evidence from PAR-CLIP, PMID 26701625 (27):
PDXK, STK10, RUSF1, PRR14L, VASP, SCN4B, KMT2B, GMEB2, WSB2, CLEC2D, PPP6R3, SRD5A3, FZR1, PGAM4, MAP2K3, AP3M1, AP2B1, FGFR1, RAB1B, ELFN2, SLIT3, SLC7A5, HSP90AB1, WASF2, TRAF7,
KCNK5, SPEN

Weak evidence from PAR-CLIP, PMID 27292025 (4):
MIEF2, MINK1, NDUFAF3, RETSAT
